# 2-oxoaldehyde dehydrogenase (NADP+)
EC 1.2.1.49
Class: Oxidoreductases > Acting on the aldehyde or oxo group of donors > With NAD+ or NADP+ as acceptor
Systematic name: 2-oxoaldehyde:NADP+ 2-oxidoreductase
Also called: alpha-ketoaldehyde dehydrogenase; methylglyoxal dehydrogenase; NADP+-linked alpha-ketoaldehyde dehydrogenase; 2-ketoaldehyde dehydrogenase; NADP+-dependent alpha-ketoaldehyde dehydrogenase

Reaction
a 2-oxoaldehyde + NADP+ + H2O = a 2-oxo carboxylate + NADPH + H+

Reactions in KEGG
(S)-Lactaldehyde + NADP+ <=> Methylglyoxal + NADPH + H+ (R02260)
Methylglyoxal + NADP+ + H2O <=> Pyruvate + NADPH + H+ (R00205)
2-Oxoaldehyde + NADP+ + H2O <=> 2-Oxo acid + NADPH + H+ (R01338)

Substrates
2-oxoaldehyde; NADP+; H2O

Products
2-oxo carboxylate; NADPH; H+

Pathways
Pyruvate metabolism (map00620)
Metabolic pathways (map01100)

Comment
Not identical with EC 1.2.1.23 2-oxoaldehyde dehydrogenase (NAD+).

History
EC 1.2.1.49 created 1986

References
Ray M and Ray S. On the interaction of nucleotides and glycolytic intermediates with NAD-linked alpha-ketoaldehyde dehydrogenase. J Biol Chem 257:10571-4 (1982) PMID:7107626
Ray S and Ray M. Purification and characterization of NAD and NADP-linked alpha-ketoaldehyde dehydrogenases involved in catalyzing the oxidation of methylglyoxal to pyruvate. J Biol Chem 257:10566-70 (1982) PMID:7107625
